Automatic matches of the figure's words to Homo sapiens gene names (unchecked): NFKB1, MAPK1, MAPK3, MAPK11, MAPK12, MAPK13, MAPK14, MAPK8, MAPK9, MAPK10, FZD4, NMUR1, LPAR3, LGR6, MRGPRX3, MRGPRX4, GPR151, OXER1, GPRC6A, MRGPRX1, VN1R17P, GPR166P, GRM1, GRM2, GRM3, GRM4, GRM5, GRM6, GRM7, GRM8, CASR, GABBR1, GABBR2, GPR156, GPR158, GPR179, GPRC5A, GPRC5B, GPRC5C, GPRC5D, IRF6, NECTIN1, NR1I2, ATP6AP2, TLR2, CD4, IL10, ERVK-8, ERVK-10, ERVK-9, ERVK-21, ERVK-18, ERVK-25, ERVK-24, ERVK-19

Caption: Mechanisms of microbiome-mediated modulation of host signaling. (a) Microbial metabolites like SCFAs, tryptophan, and polyamines bind to host GPCRs and regulate epigenetic changes, immune responses, and barrier function. (b) MAMPs such as LPS, peptidoglycan, and flagellin are recognized by host PRRs (e.g., TLR2, TLR4, NODs, etc.), activating NF-κB and MAPK pathways, leading to inflammatory cytokine release, immune defense, and pyroptosis. (c) Bacterial extracellular vesicles (BEVs) carry bioactive molecules influencing gut-brain communication and activating TLR2/TLR4 on epithelial cells. This changes host gene expression and triggers IL-10 production by CD4+ T cells, helping maintain homeostasis. (d) Microbial enzymes (proteases, glycosidases) and effectors modulate host immune signaling, inflammation, and cell survival
Paper: Bridging two worlds: Host Microbiota crosstalk in health and dysregulation. Mahjabin Sanam, et al. Innate Immun. 2025;31(NA). PMC12576186, F2
Pathway figure: Microbiome-mediated modulation of host signaling
